Causal activity model. Organism: Mus musculus, Homo sapiens.

1. activity of Ndc80 [direct assay: PMID 23541922]
   is causally upstream of or within step 2 (G2/MI transition of meiotic cell cycle) [direct assay: PMID 23541922]

2. G2/MI transition of meiotic cell cycle
   occurs in: oocyte [PMID 23541922]

3. activity of Ndc80 [mutant phenotype: PMID 23541922]
   is causally upstream of or within step 4 (regulation of protein stability) [mutant phenotype: PMID 23541922]

4. regulation of protein stability
   happens during: meiotic prophase I [PMID 23541922]; meiotic prometaphase I [PMID 23541922]
   input: Ccnb2 [PMID 23541922]

5. activity of Ndc80 [genetic interaction, mutant phenotype: PMID 23541922]
   is causally upstream of or within spindle assembly involved in female meiosis I [genetic interaction, mutant phenotype: PMID 23541922]

6. activity of Ndc80 [mutant phenotype: PMID 23541922]
   is causally upstream of or within kinetochore organization [mutant phenotype: PMID 23541922]

7. activity of NDC80 [direct assay: PMID 23541922]
   is causally upstream of or within G2/MI transition of meiotic cell cycle [direct assay: PMID 23541922]

8. activity of NDC80 [direct assay: PMID 23541922]
   is causally upstream of or within spindle assembly involved in female meiosis I [direct assay: PMID 23541922]

9. activity of Ccnb2 [direct assay: PMID 23541922]
   is causally upstream of or within step 10 (G2/MI transition of meiotic cell cycle) [direct assay: PMID 23541922]

10. G2/MI transition of meiotic cell cycle
   occurs in: oocyte [PMID 23541922]

11. activity of Ccnb2 [direct assay: PMID 23541922]
   is causally upstream of or within spindle assembly involved in female meiosis I [direct assay: PMID 23541922]

12. activity of Cenpe [mutant phenotype: PMID 23541922]
   is causally upstream of or within step 13 (regulation of protein stability) [mutant phenotype: PMID 23541922]

13. regulation of protein stability
   input: Ccnb2 [PMID 23541922]

14. activity of Cenpe [mutant phenotype: PMID 23541922]
   is causally upstream of or within spindle assembly involved in female meiosis I [mutant phenotype: PMID 23541922]

15. activity of Fzr1 [mutant phenotype: PMID 23541922]
   is causally upstream of or within step 16 (protein catabolic process) [mutant phenotype: PMID 23541922]

16. protein catabolic process
   input: Ccnb2 [PMID 23541922]

17. cyclin binding, enabled by Ndc80 [physical interaction: PMID 23541922]

18. protein binding, enabled by Ccnb2 [physical interaction: PMID 23541922]
Other statements:
- Ccnb2
- Ccnb2 (located in cytoplasm (existence overlaps meiotic G2 phase)) [direct assay: PMID 23541922]
- G2/MI transition of meiotic cell cycle
- NDC80 (active in kinetochore) [direct assay: PMID 23541922]
- Ndc80 (active in kinetochore (part of oocyte (existence overlaps meiotic M phase))) [direct assay: PMID 23541922]
- Ndc80 (located in cytoplasm (existence overlaps meiotic G2 phase)) [direct assay: PMID 23541922]
- molecular_function
- oocyte
- spindle assembly involved in female meiosis I

Gene products: Ccnb2, Cenpe, Fzr1, NDC80, Ndc80

Model: PMID:23541922_LN_enabled by Ndc80 MmusN